Pathway figure: The autophagy pathways in endothelial cells
Paper: Autophagy, cancer and angiogenesis: where is the link?. Bahareh Kardideh, et al. Cell Biosci. 2019;9:65. PMC6693242, F1
Possible Homo sapiens genes, matched automatically to the figure's text: BECN1, ATG13, ALG14

Caption: The autophagy pathways in endothelial cells. Autophagy pathway consists of several steps including induction, autophagosomes nucleation, elongation, fusion with lysosomes, and degradation of autophagosomes contents
